CYBB: innate immunity interactions
Curated in InnateDB. Organism: Homo sapiens.

- PLA2G4A forms a complex with CYBB, NCF2, NCF1 (complex assembly). anti bait coimmunoprecipitation, neutrophil, PMID 12913107